acylamide aminohydrolase
KEGG reaction R05590

[Equation]
Benzamide + H2O <=> Benzoate + Ammonia

[Compounds]
  H2O (C00001, H2O)
  Ammonia (C00014, NH3)
  Benzoate (C00180, C7H6O2)
  Benzamide (C09815, C7H7NO)

[Substrate-product pairs]
  Benzoate / Benzamide (RC00100)

[Pathways]
  Aminobenzoate degradation (map00627)
  Microbial metabolism in diverse environments (map01120)

[Enzymes]
  amidase (EC 3.5.1.4)

[Orthologs]
  amidase (amiE, K01426): budding yeast AMD2; Arabidopsis AMI1, AT4G34880
